EC 4.4.1.19: phosphosulfolactate synthase

Other names: (2R)-phospho-3-sulfolactate synthase; PSL synthase
Class: Lyases (EC 4.-.-.-) > Carbon-sulfur lyases (EC 4.4.-.-) > Carbon-sulfur lyases (EC 4.4.1.-)
Reaction catalysed:
- (2R)-O-phospho-3-sulfolactate = phosphoenolpyruvate + sulfite + H(+)
Rhea reactions: (2R)-O-phospho-3-sulfolactate = phosphoenolpyruvate + sulfite + H(+) (RHEA:22784)
Comments:
- The enzyme from Methanococcus jannaschii catalyzes the Michael addition of sulfite to phosphoenolpyruvate.
- It specifically requires phosphoenolpyruvate and its broad alkaline pH optimum suggests that it uses sulfite rather than hydrogensulfite.
Cofactors recorded on its proteins: Mg(2+) (1)
Pathways recorded on its proteins:
- Cofactor biosynthesis; coenzyme M biosynthesis; sulfoacetaldehyde from phosphoenolpyruvate and sulfite (3)

Swiss-Prot proteins (4 in 4 organisms):
- Bacillus subtilis (strain 168): yitD (O06739)
- Methanocaldococcus jannaschii (strain ATCC 43067 / DSM 2661 / JAL-1 / JCM 10045 / NBRC 100440) (Methanococcus jannaschii): comA (Q57703)
- Methanothermobacter thermautotrophicus (strain ATCC 29096 / DSM 1053 / JCM 10044 / NBRC 100330 / Delta H) (Methanobacterium thermoautotrophicum): comA (O27710)
- Xanthobacter versatilis: xecG (Q9AF21)
